A biochemical reaction

## Equation
Liquiritigenin + [Reduced NADPH---hemoprotein reductase] + Oxygen <=> 7,4'-Dihydroxyflavone + [Oxidized NADPH---hemoprotein reductase] + 2 H2O

## Compounds
H2O (C00001, H2O)
Oxygen (C00007, O2)
[Reduced NADPH---hemoprotein reductase] (C03024)
[Oxidized NADPH---hemoprotein reductase] (C03161)
Liquiritigenin (C09762, C15H12O4)
7,4'-Dihydroxyflavone (C12123, C15H10O4)

## Substrate-product pairs
Liquiritigenin / 7,4'-Dihydroxyflavone (RC00717)

## Pathways
Flavonoid biosynthesis (map00941)
Isoflavonoid biosynthesis (map00943)

The reaction described above: liquiritigenin,[reduced NADPH---hemoprotein reductase]:oxygen oxidoreductase (7,4'-dihydroxyflavone-forming)
KEGG reaction R12277

## Enzymes
flavone synthase II (EC 1.14.19.76)

## Orthologs
flavone synthase II (CYP93B2_16, K23179)
